EC 1.14.18.7: dihydroceramide fatty acyl 2-hydroxylase (BRENDA)
Reaction: a dihydroceramide + 2 ferrocytochrome b5 + O2 + 2 H+ = a (2'R)-2'-hydroxydihydroceramide + 2 ferricytochrome b5 + H2O
Class: Oxidoreductases > Acting on paired donors, with incorporation or reduction of molecular oxygen > With another compound as one donor, and incorporation of one atom of oxygen into the other donor
Synonyms: AtFAH1, FAH1, FAH2, fatty acid 2-hydroxylase 1, plant sphingolipid fatty acid 2-hydroxylase
MetaCyc pathways: sphingolipid biosynthesis (plants)

Mitchell, A.; Martin, C. Fah1p, a Saccharomyces cerevisiae cytochrome b5 fusion protein, and its Arabidopsis thaliana homolog that lacks the cytochrome b5 domain both function in the alpha-hydroxylation of sphingolipid-associated very long chain fatty acids (1997), J. Biol. Chem., 272, 28281-28288.
Organisms: Arabidopsis thaliana
Protein: FAH1 (O48916)
Function: physiological function (expression of Arabidopsis thaliana FAH1 gene, which does not contain the cytochrome b5 domain, in the Saccharomyces cerevisiae DELTAfah1 strain produces an approximately 25fold increase in alpha-hydroxyfatty acid 26:0 and reduces the levels of its 26-carbon precursor)
Names used: FAH1; fatty acid 2-hydroxylase 1

Nagano, M.; Ihara-Ohori, Y.; Imai, H.; Inada, N.; Fujimoto, M.; Tsutsumi, N.; Uchimiya, H.; Kawai-Yamada, M. Functional association of cell death suppressor, Arabidopsis Bax inhibitor-1, with fatty acid 2-hydroxylation through cytochrome b5 (2009), Plant J., 58, 122-134.
Organisms: Arabidopsis thaliana, Saccharomyces cerevisiae
Cofactors: cytochrome b5 (Arabidopsis thaliana FAH1 and FAH2 have no Cb5-like domain, and interact with electron transfer protein Cb5. Bax inhibitor-1 is a widely conserved cytoprotective protein localized in the endoplasmic reticulum membrane and also interacts with Cb5. Arabidopsis thaliana Bax inhibitor-1 -mediated suppression of cell death in yeast requires Saccharomyces cerevisiae fatty acid hydroxylase 1, which has a Cb5-like domain at the N terminus and interacts with Bax inhibitor-1) [Arabidopsis thaliana]; cytochrome b5 (fatty acid hydroxylase 1 has a Cb5-like domain at the N terminus and interacts with plant cryoprotective protein Bax inhibitor-1) [Saccharomyces cerevisiae]
Function: physiological function (Arabidopsis thaliana Bax inhibitor-1 -mediated suppression of cell death in yeast requires Saccharomyces cerevisiae fatty acid hydroxylase 1, which has a Cb5-like domain at the N terminus and interacts with Bax inhibitor-1) [Saccharomyces cerevisiae]
Names used: FAH1 [Saccharomyces cerevisiae, Arabidopsis thaliana]; FAH2 [Arabidopsis thaliana]

Nagano, M.; Takahara, K.; Fujimoto, M.; Tsutsumi, N.; Uchimiya, H.; Kawai-Yamada, M. Arabidopsis sphingolipid fatty acid 2-hydroxylases (AtFAH1 and AtFAH2) are functionally differentiated in fatty acid 2-hydroxylation and stress responses (2012), Plant Physiol., 159, 1138-1148.
Organisms: Arabidopsis thaliana
Protein: FAH1 (O48916), FAH2 (Q9SUC5) (FAH1 (O48916): isoform FAH1; FAH2 (Q9SUC5): isoform FAH2)
Function: physiological function (interaction with Arabidopsis cytochrome b5 is needed for sufficient activity. Isoform FAH1 mainly 2-hydroxylates very-long-chain fatty acids. In FAH1 knock-down lines, levels of hydroxylated fatty acids 22:0, 24:0, and 26:0 are considerably lower than in wild type, whereas the level of hydroxylated fatty acid 16:0 is marginally decreased. 2-Hydroxyfatty acids are related to resistance to oxidative stress, and isoform FAH1 or 2-hydroxy very-long-chain fatty acids show particularly strong responses to oxidative stress. Isoform FAH1 interacts with Bax inhibitor-1 via cytochrome b5 and is a key factor in Bax inhibitor-1-mediated cell death suppression); physiological function (interaction with Arabidopsis cytochrome b5 is needed for sufficient activity. Isoform FAH2 selectively 2-hydroxylates palmitic acid in Arabidopsis. In FAH2 knock-down lines, the level of hydroxylated fatty acid 16:0 is reduced by 22.9%, whereas the levels of other 2-hydroxyfatty acids are similar to those in wild type)
Names used: FAH1; FAH2

Nagano, M.; Ishikawa, T.; Ogawa, Y.; Iwabuchi, M.; Nakasone, A.; Shimamoto, K.; Uchimiya, H.; Kawai-Yamada, M. Arabidopsis Bax inhibitor-1 promotes sphingolipid synthesis during cold stress by interacting with ceramide-modifying enzymes (2014), Planta, 240, 77-89 .
Organisms: Saccharomyces cerevisiae
Cofactors: cytochrome b5 (a Cb5-like domain (Cb5LD)-containing protein)
Activators (+): Bax inhibitor-1 (from Arabidopsis thaliana, BI-1 (AtBI-1) protein interacts with the enzyme. Bax inhibitor-1 is a widely conserved cell death suppressor localized in the endoplasmic reticulum membrane. AtBI-1 binds cytochrome b5-like domain-containing proteins like fatty acid 2-hydroxylase 1)
Names used: AtFAH1; fatty acid 2-hydroxylase 1